Reaction class: O2a-O6a:C2b-*:C7a-C6a
KEGG reaction class RC02473 (atom-type changes at the reaction centre, the different atoms and the matched atoms)

## Substrate-product pairs
- Formate / Latia luciferin

## Reactions
- Latia luciferin + Reduced acceptor + 2 Oxygen <=> Oxidized Latia luciferin + hn + Formate + Acceptor + CO2 + H2O (R03907)
